EC 2.7.1.65: scyllo-inosamine 4-kinase

Class: Transferases (EC 2.-.-.-) > Transferring phosphorus-containing groups (EC 2.7.-.-) > Phosphotransferases with an alcohol group as acceptor (EC 2.7.1.-)
Reaction catalysed:
- 1-amino-1-deoxy-scyllo-inositol + ATP = 1-amino-1-deoxy-scyllo-inositol 4-phosphate + ADP + H(+)
Rhea reactions: 1-amino-1-deoxy-scyllo-inositol + ATP = 1-amino-1-deoxy-scyllo-inositol 4-phosphate + ADP + H(+) (RHEA:18605)
Comments:
- Also acts on streptamine, 2-deoxystreptamine and 1D-1-guanidino-3-amino-1,3-dideoxy-scyllo-inositol.
